Organism: Homo sapiens

Regulation collected from pathway and interaction resources:
- MYC (Myc proto-oncogene protein) activates [this gene product] [SPIKE; PMID 17093053]
- E2F4 (Transcription factor E2F4) regulates transcription of [this gene product] [HTRIdb; PMID 17531812]
- Binding partners, no direction known: AATF [HPRD, SPIKE; PMID 15231747]; ARHGAP18 [HPRD, SPIKE; PMID 15231747]; DNM2 [HPRD, SPIKE; PMID 15231747]; DYNLRB1 [HPRD, SPIKE; PMID 15231747]; EIF3G [HPRD, SPIKE; PMID 15231747]; EXOSC10 [HPRD, SPIKE; PMID 15231747]; KNSTRN [HPRD, SPIKE; PMID 15231747]; LIN7A [BioGRID, HINT, HPRD, HuRI, IntAct; PMID 11311936, 10753959, 24366813, 32296183]; LIN7B [HINT, HuRI, IntAct; PMID 33961781, 32296183]; LIN7C [HINT, HuRI, IntAct; PMID 33961781, 32296183]; MTREX [HINT, HPRD, SPIKE; PMID 11719186, 15231747]; SMARCA4 [HPRD, SPIKE; PMID 15231747]; SNX9 [HPRD, SPIKE; PMID 15231747]; THOP1 [HPRD, SPIKE; PMID 15231747]

Intercellular roles and location: intracellular

Target: PALS2
Identifier: Q9NZW5
Protein name: Protein PALS2